Organism: Bos taurus
Type: enzyme
General function: Involved in G-protein coupled receptor protein signalin
Specific function: Receptor for lysophosphatidic acid (LPA). Plays a role in the reorganization of the actin cytoskeleton, cell migration, differentiation and proliferation, and thereby contributes to the responses to tissue damage and infectious agents. Activates downstream signaling cascades via the G(i)/G(o), G(12)/G(13), and G(q) families of heteromeric G proteins. Signaling inhibits adenylyl cyclase activity and decreases cellular cAMP levels. Signaling triggers an increase of cytoplasmic Ca(2+) levels. Activates RALA; this leads to the activation of phospholipase C (PLC) and the formation of inositol 1,4,5-trisphosphate. Signaling mediates activation of down-stream MAP kinases. Contributes to the regulation of cell shape. Promotes Rho-dependent reorganization of the actin cytoskeleton in neuronal cells and neurite retraction. Promotes the activation of Rho and the formation of actin stress fibers. Promotes formation of lamellipodia at the leading edge of migrating cells via activation of RAC1. Through its function as lysophosphatidic acid receptor, plays a role in chemotaxis and cell migration, including responses to injury and wounding. Plays a role in triggering inflammation in response to bacterial lipopolysaccharide (LPS) via its interaction with CD14. Promotes cell proliferation in response to lysophosphatidic acid. Required for normal skeleton development. May play a role in osteoblast differentiation. Required for normal brain development. Required for normal proliferation, survival and maturation of newly formed neurons in the adult dentate gyrus. Plays a role in pain perception and in the initiation of neuropathic pain.

Associated metabolites
LPA(0:0/16:0); LPA(0:0/18:0); LPA(0:0/18:1(9Z)); LPA(0:0/18:2(9Z,12Z)); LPA(16:0/0:0); LPA(18:0/0:0); LPA(18:1(9Z)/0:0); LPA(18:2(9Z,12Z)/0:0); LPA(18:0e/0:0); LPA(P-16:0e/0:0)

Pathways
Lysophosphatidic Acid LPA2 Signalling (SMP0108193); Lysophosphatidic Acid LPA3 Signalling (SMP0108194)

Protein: Lysophosphatidic acid receptor 1 (gene LPAR1, UniProt Q28031, BMDBP01572)